YDR239C (SGD:S000002647)
Organism: Saccharomyces cerevisiae S288C
Type: Gene Ontology causal activity model

Annotated activities:
- YDR239C has no recorded molecular function [GO_REF:0000015]
- YDR239C has no recorded biological process [GO_REF:0000015]
Other statements:
- YDR239C (located in cytoplasm) [PMID 14562095]